# yvdE to pgcM operon

Organism: Bacillus subtilis 168
Source: SubtiWiki

Genes in order:
1. yvdE
2. yvdF (BSU_34620): glucan 1,4-alpha-maltohydrolase, neopullulanase, maltogenic amylase
3. mdxE (BSU_34610): maltodextrin ABC transporter, binding protein
4. mdxF (BSU_34600): maltodextrin ABC transporter, permease
5. mdxG (BSU_34590): maltodextrin ABC transporter, permease
6. yvdJ (BSU_34580): unknown
7. yvdK (BSU_34570): maltose phosphorylase
8. malL (BSU_34560): alpha-glucosidase
9. pgcM (BSU_34550): beta-phosphoglucomutase(EC 5.4.2.6 and EC 2.7.1.41)
